Biosynthetic pathway and integration strategy of miox4 and udh for over-producing glucaric acid in Saccharomyces cerevisiae
Metabolic engineering of Saccharomyces cerevisiae for efficient production of glucaric acid at high titer. Na Chen, et al. Microb Cell Fact. 2018;17:67. PMC5935971, F1

Biosynthetic pathway and integration strategy of miox4 and udh for over-producing glucaric acid in Saccharomyces cerevisiae. PCR-amplified products including miox4 and udh genes controlled by strong promoters were integrated into the delta locus with over-lapping HIS3 homology. INO1, myo-inositol-1-phosphate synthase gene; miox4, myo-inositol oxygenase gene; udh, uronate dehydrogenase gene; delta1 and delta2, multi-copy DNA sequence located in the reverse transcription transposon Ty of the chromosome DNA in S. cerevisiae. ADH1, ADH1 terminator; TEF1, TEF1 promoter; HIS, HIS3 selection marker gene; GPD1, GPD1 promoter; CYC1, CYC1 terminator

Automatic matches of the figure's words to Homo sapiens gene names (unchecked): GPD1, CYC1, ISYNA1, CCNI, PSMB6, YY1, DLL1, ADH1A, DLK1
